A drug

[Properties]
* Formula: C33H44F2N2O3
* Exact mass: 554.3320
* Mol weight: 554.71

[Efficacy]
* Anti-inflammatory, Nuclear factor erythroid 2-related factor 2 stimulant

[Diseases]
* Friedreich's ataxia

[Targets]
* NFE2L2

[Pathways of the targets]
* Protein processing in endoplasmic reticulum (hsa04141)

[Metabolism]
* Enzyme: CYP3A; CYP2C8, CYP2J2

[Class]
* Metabolizing enzyme substrate
* DG02918  CYP2C8 substrate
* DG02954  CYP2J2 substrate
* DG01633  CYP3A/CYP3A4 substrate

Name of this drug: Omaveloxolone (USAN/INN)
KEGG drug D10964
Also called: Skyclarys (TN)

[Classification]
* Anatomical Therapeutic Chemical (ATC) classification > N NERVOUS SYSTEM > N07 OTHER NERVOUS SYSTEM DRUGS > N07X OTHER NERVOUS SYSTEM DRUGS > N07XX Other nervous system drugs > N07XX25 Omaveloxolone
* Drug groups > Metabolizing enzyme substrate > DG02918  CYP2C8 substrate
* Drug groups > Metabolizing enzyme substrate > DG02954  CYP2J2 substrate
* Drug groups > Metabolizing enzyme substrate > DG01633  CYP3A/CYP3A4 substrate
* Target-based classification of drugs > Not elsewhere classified > Genetic information processing > Transcription factor > NFE2L2
* New drug approvals in the USA [br08319.html] > New molecular entities and new therapeutic biological products
* New drug approvals in Europe [br08329.html] > European public assessment reports (EPAR) authorised medicine
* New drug approvals in the USA, Europe and Japan [br08328.html] > Approval dates by FDA, EMA and PMDA
* Drug metabolizing enzymes and transporters [br08309.html] > Drug metabolizing enzymes

[Comment]
* Treatment of conditions involving oxidative stress and inflammation
* ATC code: N07XX25
* Product: D10964<US>

[Cross-references]
* CAS: 1474034-05-3
* PubChem: 342581813
* ChEBI: 229661
